Reaction: CMP (MNXM1103302) + 2,3-bis-O-phytanyl-sn-glycero-3-phospho-L-serine (MNXM1106784) + H(+) (MNXM1) = CDP-2,3-bis-O-(phytanyl)-sn-glycerol (MNXM728574) + L-serine (MNXM737787)
Mass and charge balanced.
Compounds:
- CMP (MNXM1103302; chebi:60377), C9H12N3O8P, charge -2, SMILES NC1=NC(=O)N([C@@H]2O[C@H](COP(=O)([O-])[O-])[C@@H](O)[C@H]2O)C=C1
- 2,3-bis-O-phytanyl-sn-glycero-3-phospho-L-serine (MNXM1106784; chebi:74853), C46H93NO8P, charge -1, SMILES CC(C)CCC[C@@H](C)CCC[C@@H](C)CCC[C@@H](C)CCOC[C@@H](COP(=O)([O-])OC[C@H]([NH3+])C(=O)[O-])OCC[C@H](C)CCC[C@H](C)CCC[C@H](C)CCCC(C)C
- H(+) (MNXM1; mnx:PROTON), H, charge 1, SMILES [H+]
- CDP-2,3-bis-O-(phytanyl)-sn-glycerol (MNXM728574; chebi:74004), C52H99N3O13P2, charge -2, SMILES CC(C)CCC[C@@H](C)CCC[C@@H](C)CCC[C@@H](C)CCOC[C@@H](COP(=O)([O-])OP(=O)([O-])OC[C@H]1O[C@@H](N2C=CC(N)=NC2=O)[C@H](O)[C@@H]1O)OCC[C@H](C)CCC[C@H](C)CCC[C@H](C)CCCC(C)C
- L-serine (MNXM737787; chebi:33384), C3H7NO3, charge 0, SMILES [NH3+][C@@H](CO)C(=O)[O-]

The same reaction in each source database:
- KEGG: CDP-2,3-bis-(O-phytanyl)-sn-glycerol + L-Serine <=> CMP + 2,3-Bis-(O-phytanyl)-sn-glycero-1-phospho-L-serine
- MetaCyc: CDP-2,3-bis-O-phytanyl-sn-glycerol + L-serine => 2,3-bis-O-phytanyl-sn-glycero-1-phosphoserine + CMP + H+
- Rhea: CDP-2,3-bis-O-(phytanyl)-sn-glycerol + L-serine = 2,3-bis-O-phytanyl-sn-glycero-3-phospho-L-serine + CMP + H(+)
- ModelSEED: L-Serine + CDP-2,3-bis-(O-phytanyl)-sn-glycerol = CMP + H+ + 2,3-Bis-(O-phytanyl)-sn-glycero-1-phospho-L-serine
- ModelSEED: L-Serine + CDP-2,3-bis-O-(phytanyl)-sn-glycerol = CMP + H+ + 2,3-O-phytanyl-sn-glycero-1-phosphoserine

Names: CDP-2,3-bis-(O-phytanyl)-sn-glycerol:L-serine 2,3-bis-(O-phytanyl)-sn-glycerol phosphotransferase; archaetidylserine synthase
EC numbers: 2.7.8.38 (archaetidylserine synthase)
Source identifiers: KEGG R10441, MetaCyc RXN-14405, Rhea 37367, ModelSEED rxn40238, ModelSEED rxn41413
MetaNetX MNXR113782
